arhgef19 (ZFIN:ZDB-GENE-090313-243)
GO-CAM causal activity model. Organism: Danio rerio.

Annotated activities:
- arhgef19 acts causally upstream of or within neural tube closure [genetic interaction: PMID 29242584]
- arhgef19 acts causally upstream of or within epidermis development [genetic interaction: PMID 29242584]